Hydrochlorothiazide
Mus musculus, Comparative Toxicogenomics Database, MeSH D006852

Hydrochlorothiazide results in decreased expression of mRNA:
- Adipoq (PMID 19730415)

Interactions in context:
- ABCC4 protein results in increased export of Hydrochlorothiazide (PMID 17135398)
- LEPR mutant form results in increased susceptibility to Hydrochlorothiazide (PMID 22949526)

Effects on cell and tissue processes:
- [Hydralazine co-treated with Hydrochlorothiazide] inhibits the reaction [AGT protein results in increased T cell migration], in Aorta (PMID 24347665)
